Possible Homo sapiens genes, matched automatically to the figure's text: IGF1, IGF1R, FAS, BID, BAD, BAX, BCL2, TNF, GRB2, TRAF2, AIP, EDC3, SRPK2, RHOA, TH
Possible Mus musculus genes, matched automatically to the figure's text: Fasl, Igf1r, Fas, ras, Myc, Bid, Bad, Bax, Bcl2, Tnf, Grb2, Traf2, Aip, Edc3, Srpk2, ac, Rhoa, Th

Caption: (A) c-Myc mediated apoptosis signaling, (B) 14-3-3-mediated signaling, and (C) protein kinase A (PKA) signaling. Red and green colors represent up- and down- regulated, respectively.
Paper: Costunolide and dehydrocostuslactone combination treatment inhibit breast cancer by inducing cell cycle arrest and apoptosis through c-Myc/p53 and AKT/14-3-3 pathway. Zhangxiao Peng, et al. Sci Rep. 2017;7:41254. PMC5259746, F3
Pathway figure: Costunolide and dehydrocostuslactone combination treatment inhibit breast cancer by inducing cell cycle arrest and apoptosis through c-Myc/p53 and AKT/14-3-3 pathway
